Pathway: protein pupylation
Organism: Rhodococcus opacus (strain B4)

Class: Protein modification

Member: Pup--protein ligase, gene pafA (ROP_05790), UniProt C1ASP4, EC 6.3.1.19
  ATP + [prokaryotic ubiquitin-like protein]-L-glutamate + [protein]-L-lysine = ADP + phosphate + N(6)-([prokaryotic ubiquitin-like protein]-gamma-L-glutamyl)-[protein]-L-lysine.
  Evidence for the pathway: by sequence model
